# POU class homeoboxes and pseudogenes
Organism: Homo sapiens
Source: HGNC, mainclass

Members (17):
1. HDX, POU1F1, POU2F1, POU2F2, POU2F3, POU3F1, POU3F2, POU3F3, POU3F4, POU4F1, POU4F2, POU4F3, POU5F1, POU5F1B, POU5F2, POU6F1, POU6F2